Raloxifene Hydrochloride (part 3 of 4)
Homo sapiens, Comparative Toxicogenomics Database, MeSH D020849

- [Raloxifene Hydrochloride co-treated with ESR2 protein] results in increased expression of RRAD mRNA (PMID 19059307)
- [Raloxifene Hydrochloride co-treated with ESR2 protein] results in increased expression of SERPINE1 mRNA (PMID 19059307)
- [Raloxifene Hydrochloride co-treated with ESR2 protein] results in increased expression of SLCO4C1 mRNA (PMID 19059307)
- [Raloxifene Hydrochloride co-treated with ESR2 protein] results in increased expression of SOD2 mRNA (PMID 19059307)
- [Raloxifene Hydrochloride co-treated with ESR2 protein] results in increased expression of TCIM mRNA (PMID 19059307)
- [Raloxifene Hydrochloride co-treated with ESR2 protein] results in increased expression of TGFB2 mRNA (PMID 19059307)
- [Raloxifene Hydrochloride co-treated with ESR2 protein] results in increased expression of TGFBI mRNA (PMID 19059307)
- [Raloxifene Hydrochloride co-treated with ESR2 protein] results in increased expression of TMEM158 mRNA (PMID 19059307)
- [Raloxifene Hydrochloride co-treated with ESR2 protein] results in increased expression of TNC mRNA (PMID 19059307)
- [Raloxifene Hydrochloride co-treated with ESR2 protein] results in increased expression of TNFRSF11B mRNA (PMID 19059307)
- [Raloxifene Hydrochloride co-treated with ESR2 protein] results in increased expression of TNFRSF21 mRNA (PMID 19059307)
- [Raloxifene Hydrochloride co-treated with ESR2 protein] results in increased expression of TNIK mRNA (PMID 19059307)
- [Raloxifene Hydrochloride co-treated with ESR2 protein] results in increased expression of TRAF5 mRNA (PMID 19059307)
- [Raloxifene Hydrochloride co-treated with ESR2 protein] results in increased expression of TRIB1 mRNA (PMID 19059307)
- [Raloxifene Hydrochloride co-treated with ESR2 protein] results in increased expression of TRIM36 mRNA (PMID 19059307)
- Raloxifene Hydrochloride inhibits the reaction [3,3'-diindolylmethane results in increased expression of ESR2 mRNA] (PMID 20160136)
- Raloxifene Hydrochloride promotes the reaction [ESR2 protein binds to ESR2 protein] (PMID 36513145)
- Raloxifene Hydrochloride promotes the reaction [ESR2 protein binds to IGF1 promoter] (PMID 17872375)
- Raloxifene Hydrochloride promotes the reaction [ESR2 protein binds to PTGS2 promoter] (PMID 17872375)
- Raloxifene Hydrochloride promotes the reaction [[trichostatin A co-treated with Estradiol] results in increased expression of ESR2 mRNA] (PMID 22476901)
- [trichostatin A co-treated with Estradiol co-treated with Raloxifene Hydrochloride] results in increased expression of ESR2 protein (PMID 22476901)
- [trichostatin A co-treated with Raloxifene Hydrochloride] results in increased expression of ESR2 mRNA (PMID 22476901)
- [trichostatin A co-treated with Raloxifene Hydrochloride] results in increased expression of ESR2 protein (PMID 22476901)
- [Raloxifene Hydrochloride co-treated with Estradiol] results in increased expression of FAM171B mRNA (PMID 21185374)
- Raloxifene Hydrochloride inhibits the reaction [Estradiol results in increased expression of FHL1 mRNA] (PMID 21185374)
- GPER1 protein affects the reaction [Raloxifene Hydrochloride affects the localization of FOXO3 protein] (PMID 26470790)
- Raloxifene Hydrochloride promotes the reaction [Estradiol results in increased expression of GABBR2 mRNA] (PMID 21185374)
- Fulvestrant inhibits the reaction [Raloxifene Hydrochloride results in increased expression of GAS6 mRNA] (PMID 19429434)
- Raloxifene Hydrochloride promotes the reaction [GH1 protein results in increased phosphorylation of JAK2 protein] (PMID 17272397)
- GHRHR affects the susceptibility to Raloxifene Hydrochloride (PMID 32934756)
- Raloxifene Hydrochloride inhibits the reaction [Estradiol promotes the reaction [GNRH1 protein results in increased secretion of PRL protein]] (PMID 17054466)
- GPER1 protein affects the reaction [Raloxifene Hydrochloride results in increased expression of MYC mRNA] (PMID 22453024)
- Raloxifene Hydrochloride inhibits the reaction [Estradiol results in decreased expression of GPNMB mRNA] (PMID 21185374)
- Raloxifene Hydrochloride inhibits the reaction [Estradiol results in increased expression of GREB1 mRNA] (PMID 21185374)
- Raloxifene Hydrochloride inhibits the reaction [Estradiol results in increased expression of H19 mRNA] (PMID 21185374)
- [Raloxifene Hydrochloride co-treated with PX-866] results in decreased expression of HBEGF mRNA (PMID 27017931)
- Raloxifene Hydrochloride inhibits the reaction [Estradiol results in increased expression of HEY2 mRNA] (PMID 21185374)
- [Raloxifene Hydrochloride co-treated with Estradiol] results in increased expression of HMCN1 mRNA (PMID 21185374)
- 1,10-phenanthroline inhibits the reaction [Raloxifene Hydrochloride results in increased expression of HMOX1 mRNA] (PMID 20888885)
- Allopurinol inhibits the reaction [Raloxifene Hydrochloride results in increased expression of HMOX1 mRNA] (PMID 20888885)
- Buthionine Sulfoximine promotes the reaction [Raloxifene Hydrochloride results in increased expression of HMOX1 mRNA] (PMID 20888885)
- Copper promotes the reaction [Raloxifene Hydrochloride results in increased expression of HMOX1 mRNA] (PMID 20888885)
- dimethyl sulfate inhibits the reaction [Raloxifene Hydrochloride results in increased expression of HMOX1 mRNA] (PMID 20888885)
- Glutathione inhibits the reaction [Raloxifene Hydrochloride results in increased expression of HMOX1 mRNA] (PMID 20888885)
- HMOX1 protein promotes the reaction [[Raloxifene Hydrochloride results in decreased expression of NOS2 protein] which results in decreased chemical synthesis of Nitric Oxide] (PMID 20888885)
- Iron promotes the reaction [Raloxifene Hydrochloride results in increased expression of HMOX1 mRNA] (PMID 20888885)
- MAP2K6 protein promotes the reaction [Raloxifene Hydrochloride results in increased expression of HMOX1 protein] (PMID 20888885)
- TEMPO inhibits the reaction [Raloxifene Hydrochloride results in increased expression of HMOX1 mRNA] (PMID 20888885)
- Fulvestrant inhibits the reaction [Raloxifene Hydrochloride results in decreased expression of HNF4A mRNA] (PMID 23184660)
- Raloxifene Hydrochloride inhibits the reaction [Estradiol results in increased expression of HPGD mRNA] (PMID 21185374)
- [Raloxifene Hydrochloride co-treated with Estradiol] results in increased expression of HSD17B11 mRNA (PMID 21185374)
- Raloxifene Hydrochloride inhibits the reaction [Estradiol results in increased expression of HSPB8 mRNA] (PMID 21185374)
- Raloxifene Hydrochloride inhibits the reaction [NCOR2 protein binds to IGF1 promoter] (PMID 17872375)
- Raloxifene Hydrochloride promotes the reaction [NCOA1 protein binds to IGF1 promoter] (PMID 17872375)
- Raloxifene Hydrochloride promotes the reaction [NCOA2 protein binds to IGF1 promoter] (PMID 17872375)
- Raloxifene Hydrochloride promotes the reaction [NCOA3 protein binds to IGF1 promoter] (PMID 17872375)
- [Raloxifene Hydrochloride co-treated with PX-866] results in decreased expression of IL11 mRNA (PMID 26660119)
- Raloxifene Hydrochloride inhibits the reaction [Estradiol results in decreased expression of IL1R1 mRNA] (PMID 21185374)
- Raloxifene Hydrochloride inhibits the reaction [IL4 protein results in increased phosphorylation of STAT3 protein] (PMID 24456369)
- Raloxifene Hydrochloride inhibits the reaction [IL6 protein results in increased phosphorylation of and affects the localization of STAT3 protein] (PMID 28430601)
- Raloxifene Hydrochloride inhibits the reaction [IL6 protein results in increased phosphorylation of STAT3 protein] (PMID 28430601, 28711499, 32940862)
- Raloxifene Hydrochloride inhibits the reaction [[IL6R protein co-treated with IL6 protein] results in increased phosphorylation of STAT3 protein] (PMID 32828944)
- Raloxifene Hydrochloride inhibits the reaction [Lipopolysaccharides results in increased secretion of IL6 protein] (PMID 32940862)
- [KCNIP2 protein co-treated with Raloxifene Hydrochloride] results in decreased activity of KCND3 protein (PMID 25231973)
- Raloxifene Hydrochloride inhibits the reaction [Estradiol results in increased expression of KLRC3 mRNA] (PMID 17395694)
- Raloxifene Hydrochloride promotes the reaction [NCOA3 protein binds to KLRC3 gene] (PMID 17395694)
- [Raloxifene Hydrochloride co-treated with PX-866] results in decreased expression of LIF mRNA (PMID 27017931)
- Raloxifene Hydrochloride promotes the reaction [Estradiol results in increased expression of LIMCH1 mRNA] (PMID 21185374)
- [Raloxifene Hydrochloride co-treated with Estradiol] results in increased expression of LIPH mRNA (PMID 21185374)
- [Raloxifene Hydrochloride co-treated with Estradiol] results in increased expression of LYN mRNA (PMID 21185374)
- Raloxifene Hydrochloride inhibits the reaction [MAOA protein results in increased metabolism of psilocin] (PMID 39751877)
- [Raloxifene Hydrochloride co-treated with Oxygen deficiency] results in increased lipidation of MAP1LC3B protein (PMID 33203845)
- 4-(6-bromo-1,3-benzodioxol-5-yl)-3a,4,5,9b-3H-cyclopenta(c)quinoline inhibits the reaction [Raloxifene Hydrochloride results in increased phosphorylation of MAPK1 protein] (PMID 26200092)
- Raloxifene Hydrochloride inhibits the reaction [Methylmercury Compounds results in increased activity of MAPK1 protein] (PMID 15712295)
- sotrastaurin inhibits the reaction [Raloxifene Hydrochloride results in increased phosphorylation of MAPK1 protein] (PMID 26200092)
- U 0126 inhibits the reaction [Raloxifene Hydrochloride results in increased phosphorylation of MAPK1 protein] (PMID 26200092)
- 4-(6-bromo-1,3-benzodioxol-5-yl)-3a,4,5,9b-3H-cyclopenta(c)quinoline inhibits the reaction [Raloxifene Hydrochloride results in increased phosphorylation of MAPK3 protein] (PMID 26200092)
- Raloxifene Hydrochloride inhibits the reaction [Methylmercury Compounds results in increased activity of MAPK3 protein] (PMID 15712295)
- sotrastaurin inhibits the reaction [Raloxifene Hydrochloride results in increased phosphorylation of MAPK3 protein] (PMID 26200092)
- U 0126 inhibits the reaction [Raloxifene Hydrochloride results in increased phosphorylation of MAPK3 protein] (PMID 26200092)
- [Raloxifene Hydrochloride co-treated with PX-866] results in decreased phosphorylation of MDM2 protein (PMID 27017931)
- Raloxifene Hydrochloride inhibits the reaction [Estradiol results in increased expression of MGP mRNA] (PMID 21185374)
- Raloxifene Hydrochloride promotes the reaction [Estradiol results in increased expression of MID1 mRNA] (PMID 21185374)
- [MIR491 results in decreased activity of UGT1A1 protein] which results in decreased abundance of Raloxifene Hydrochloride metabolite (PMID 24399855)
- [MIR491 results in decreased activity of UGT1A1 protein] which results in decreased metabolism of Raloxifene Hydrochloride (PMID 24399855)
- [[MIR491 results in decreased activity of UGT1A1 protein] which results in decreased metabolism of Raloxifene Hydrochloride] which results in decreased abundance of Raloxifene Hydrochloride metabolite (PMID 24399855)
- Raloxifene Hydrochloride inhibits the reaction [Estradiol results in increased expression of MYB mRNA] (PMID 21185374)
- [Raloxifene Hydrochloride co-treated with Estradiol] results in decreased expression of MYBL1 mRNA (PMID 21185374)
- Raloxifene Hydrochloride inhibits the reaction [[NRG1 protein co-treated with Estradiol] results in increased expression of MYC protein] (PMID 26502914)
- Raloxifene Hydrochloride promotes the reaction [NCOA2 protein binds to PTGS2 promoter] (PMID 17872375)
- Raloxifene Hydrochloride promotes the reaction [NCOA3 protein binds to PTGS2 promoter] (PMID 17872375)
- Raloxifene Hydrochloride inhibits the reaction [NCOR2 protein binds to PTGS2 promoter] (PMID 17872375)
- Cycloheximide inhibits the reaction [[Raloxifene Hydrochloride co-treated with 15-Hydroxy-11 alpha,9 alpha-(epoxymethano)prosta-5,13-dienoic Acid] results in increased expression of NOS2 protein] (PMID 28138957)
- Dactinomycin inhibits the reaction [[Raloxifene Hydrochloride co-treated with 15-Hydroxy-11 alpha,9 alpha-(epoxymethano)prosta-5,13-dienoic Acid] results in increased expression of NOS2 protein] (PMID 28138957)
- Fulvestrant inhibits the reaction [[Raloxifene Hydrochloride co-treated with 15-Hydroxy-11 alpha,9 alpha-(epoxymethano)prosta-5,13-dienoic Acid] results in increased expression of NOS2 protein] (PMID 28138957)
- pyrrolidine dithiocarbamic acid inhibits the reaction [[Raloxifene Hydrochloride co-treated with 15-Hydroxy-11 alpha,9 alpha-(epoxymethano)prosta-5,13-dienoic Acid] results in increased expression of NOS2 protein] (PMID 28138957)
- [Raloxifene Hydrochloride co-treated with 15-Hydroxy-11 alpha,9 alpha-(epoxymethano)prosta-5,13-dienoic Acid] results in increased expression of NOS2 protein (PMID 28138957)
- [Raloxifene Hydrochloride results in decreased expression of NOS2 protein] which results in decreased chemical synthesis of Nitric Oxide (PMID 20888885)
- XDH protein promotes the reaction [[Raloxifene Hydrochloride results in decreased expression of NOS2 protein] which results in decreased chemical synthesis of Nitric Oxide] (PMID 20888885)
- Raloxifene Hydrochloride inhibits the reaction [Estradiol results in increased expression of NPY1R mRNA] (PMID 21185374)
- Fulvestrant inhibits the reaction [Raloxifene Hydrochloride results in increased expression of NRF1 mRNA] (PMID 22105178)
- Vehicle Emissions inhibits the reaction [Raloxifene Hydrochloride results in increased expression of NRF1 mRNA] (PMID 22105178)
- Raloxifene Hydrochloride inhibits the reaction [Estradiol results in increased expression of PDZK1 mRNA] (PMID 21185374)
- [Raloxifene Hydrochloride co-treated with Estradiol] results in increased expression of PGR mRNA (PMID 22476901)
- Raloxifene Hydrochloride inhibits the reaction [Estradiol results in increased expression of PGR mRNA] (PMID 21185374)
- [trichostatin A co-treated with Raloxifene Hydrochloride] results in decreased expression of PGR mRNA (PMID 22476901)
- trichostatin A inhibits the reaction [[Raloxifene Hydrochloride co-treated with Estradiol] results in increased expression of PGR mRNA] (PMID 22476901)
- Raloxifene Hydrochloride promotes the reaction [Estradiol results in increased expression of PLA2G10 mRNA] (PMID 21185374)
- [Raloxifene Hydrochloride co-treated with Estradiol] results in increased expression of PLEKHS1 mRNA (PMID 21185374)
- Raloxifene Hydrochloride inhibits the reaction [Estradiol results in decreased expression of PMP22 mRNA] (PMID 21185374)
- [Raloxifene Hydrochloride co-treated with Dopamine] results in decreased expression of PRL protein (PMID 30865525)
- Raloxifene Hydrochloride inhibits the reaction [Estradiol results in increased secretion of PRL protein] (PMID 17054466)
- [Raloxifene Hydrochloride co-treated with Estradiol] results in increased expression of QKI mRNA (PMID 21185374)
- [Raloxifene Hydrochloride co-treated with PX-866] results in decreased phosphorylation of RB1 protein (PMID 26660119)
- 3-(4-methylphenylsulfonyl)-2-propenenitrile inhibits the reaction [Raloxifene Hydrochloride promotes the reaction [RELA protein binds to TERT protein]] (PMID 16798746)
- Raloxifene Hydrochloride affects the localization of and results in decreased activity of RELA protein (PMID 16497877)
- Raloxifene Hydrochloride promotes the reaction [RELA protein binds to TERT protein] (PMID 16798746)
- Raloxifene Hydrochloride inhibits the reaction [Estradiol results in increased expression of RERG mRNA] (PMID 21185374)
- [Raloxifene Hydrochloride co-treated with Estradiol] results in increased expression of RNF144B mRNA (PMID 21185374)
- RPRD1B protein affects the susceptibility to Raloxifene Hydrochloride (PMID 24452636)
- Raloxifene Hydrochloride inhibits the reaction [Estradiol results in increased expression of SERPINA3 mRNA] (PMID 21185374)
- Raloxifene Hydrochloride inhibits the reaction [Estradiol results in increased expression of SERPINB9 mRNA] (PMID 17237823)
- [Raloxifene Hydrochloride co-treated with Estradiol] results in increased expression of SHISA2 mRNA (PMID 21185374)
- Raloxifene Hydrochloride inhibits the reaction [SLC22A2 protein results in increased uptake of 4-(4-dimethylaminostyryl)-1-methylpyridinium] (PMID 21599003)
- [Raloxifene Hydrochloride co-treated with Oxygen deficiency] results in increased expression of SQSTM1 protein (PMID 33203845)
- alpha-cyano-(3,4-dihydroxy)-N-benzylcinnamide inhibits the reaction [Raloxifene Hydrochloride inhibits the reaction [Estradiol results in increased phosphorylation of STAT3 protein]] (PMID 17336289)
- Raloxifene Hydrochloride inhibits the reaction [Estradiol results in increased phosphorylation of STAT3 protein] (PMID 17336289)
- 2-(4-morpholinyl)-8-phenyl-4H-1-benzopyran-4-one inhibits the reaction [Raloxifene Hydrochloride results in increased activity of TERT protein] (PMID 16798746)
- 3-(4-methylphenylsulfonyl)-2-propenenitrile inhibits the reaction [Raloxifene Hydrochloride results in increased activity of TERT protein] (PMID 16798746)
- [Raloxifene Hydrochloride co-treated with PX-866] results in decreased expression of TERT mRNA (PMID 27017931)
- Raloxifene Hydrochloride results in increased expression of and results in increased activity of TERT protein (PMID 16798746)
- SN50 peptide inhibits the reaction [Raloxifene Hydrochloride results in increased activity of TERT protein] (PMID 16798746)
- Fulvestrant inhibits the reaction [Raloxifene Hydrochloride results in increased expression of TFAM mRNA] (PMID 22105178)
- [Raloxifene Hydrochloride co-treated with Estradiol] results in decreased expression of TFF1 mRNA (PMID 21185374)
- [Raloxifene Hydrochloride co-treated with Estradiol] results in increased expression of TFF1 mRNA (PMID 22476901)
- [Raloxifene Hydrochloride co-treated with trichostatin A] results in decreased expression of TFF1 mRNA (PMID 22476901)
- Raloxifene Hydrochloride inhibits the reaction [Estradiol results in increased expression of TFF1 protein] (PMID 27163517)
- trichostatin A inhibits the reaction [[Raloxifene Hydrochloride co-treated with Estradiol] results in increased expression of TFF1 mRNA] (PMID 22476901)
- [Fulvestrant co-treated with Raloxifene Hydrochloride] results in increased secretion of TFPI protein (PMID 17029634)
- Fulvestrant inhibits the reaction [Raloxifene Hydrochloride results in decreased expression of and results in decreased secretion of TFPI protein] (PMID 17029634)
- Raloxifene Hydrochloride results in decreased expression of and results in decreased secretion of TFPI protein (PMID 17029634)
- [Raloxifene Hydrochloride co-treated with Estradiol] results in increased expression of TGFB2 mRNA (PMID 21185374)
- [Raloxifene Hydrochloride co-treated with Estradiol] results in increased expression of TMPRSS2 mRNA (PMID 21185374)
- TMPRSS6 affects the susceptibility to Raloxifene Hydrochloride (PMID 32934756)
- Raloxifene Hydrochloride results in increased expression of and results in increased secretion of TNFRSF11B protein (PMID 17420779)
- [Raloxifene Hydrochloride co-treated with Estradiol] results in increased expression of TNS3 mRNA (PMID 21185374)
- [Raloxifene Hydrochloride co-treated with Resveratrol] results in increased expression of TP53 mRNA (PMID 29705353)
- [Raloxifene Hydrochloride co-treated with Estradiol] results in increased expression of TP53INP1 mRNA (PMID 21185374)
- Raloxifene Hydrochloride inhibits the reaction [Estradiol results in increased expression of TRIM25 mRNA] (PMID 19148513)
- Raloxifene Hydrochloride inhibits the reaction [Estradiol results in increased expression of TRIM25 protein] (PMID 19148513)
- UGT1A1 mRNA alternative form affects the glucuronidation of Raloxifene Hydrochloride (PMID 22661630)
- UGT1A1 protein results in increased glucuronidation of Raloxifene Hydrochloride (PMID 23682072)
- UGT1A10 protein results in increased glucuronidation of Raloxifene Hydrochloride (PMID 23682072)
- UGT1A3 protein results in increased glucuronidation of Raloxifene Hydrochloride (PMID 23682072)
- UGT1A7 protein results in increased glucuronidation of Raloxifene Hydrochloride (PMID 23682072)
- UGT1A8 protein results in increased glucuronidation of Raloxifene Hydrochloride (PMID 23682072)
- UGT1A9 protein results in increased glucuronidation of Raloxifene Hydrochloride (PMID 23682072)
- VDR gene polymorphism affects the susceptibility to [Alendronate co-treated with Raloxifene Hydrochloride] (PMID 15739035)
- VDR gene polymorphism affects the susceptibility to Raloxifene Hydrochloride (PMID 15739035, 16604479)
- Raloxifene Hydrochloride inhibits the reaction [Estradiol results in increased expression of VEGFA mRNA] (PMID 19148513)
- Raloxifene Hydrochloride inhibits the reaction [Estradiol results in increased expression of VEGFA protein] (PMID 19148513)

Effects on cell and tissue processes:
- Raloxifene Hydrochloride inhibits the reaction [APP protein results in increased amyloid fibril formation] (PMID 31583774)
- [[trichostatin A co-treated with Raloxifene Hydrochloride] results in increased apoptotic process] which results in increased apoptotic body, in MCF-7 Cells (PMID 22476901)
- benzyloxycarbonylvalyl-alanyl-aspartyl fluoromethyl ketone inhibits the reaction [Raloxifene Hydrochloride results in increased apoptotic DNA fragmentation], in Urinary Bladder, Cell Line, Tumor (PMID 22965848)
- Raloxifene Hydrochloride results in increased apoptotic DNA fragmentation, in Urinary Bladder, Cell Line, Tumor (PMID 22965848)
- AHR protein affects the reaction [Raloxifene Hydrochloride results in increased apoptotic process], in Breast, Cell Line, Tumor (PMID 24481452)
- ESR2 protein promotes the reaction [Raloxifene Hydrochloride results in increased apoptotic process], in HCT116 Cells (PMID 22398780)
- Raloxifene Hydrochloride affects apoptotic process, in Breast, Cells, Cultured (PMID 27163517)
- [Raloxifene Hydrochloride affects apoptotic process] which affects the expression of CASP3 protein, in Breast, Cells, Cultured (PMID 27163517)
- [Raloxifene Hydrochloride co-treated with epigallocatechin gallate] results in increased apoptotic process, in Mammary Glands, Human, Cell Line, Tumor (PMID 18371987)
- [Raloxifene Hydrochloride co-treated with Loratadine] promotes the reaction [Sorafenib results in increased apoptotic process], in Hep G2 Cells (PMID 37103074)
- [Raloxifene Hydrochloride co-treated with Loratadine] promotes the reaction [Sorafenib results in increased apoptotic process], in Hepatocytes, Cell Line, Tumor (PMID 37103074)
- [Raloxifene Hydrochloride co-treated with Resveratrol] results in increased apoptotic process, in MCF-7 Cells (PMID 29705353)
